MNXR99303: Beta oxidation fatty acid

Reaction: NADH + acetyl-CoA + FADH2 + C14:1 fatty acyl-coa, derived from C18:1 = FAD + C16:1 fatty acyl-coa, derived from C18:1 + CoA + NAD(+) + H2O
Not balanced or not checked.

The same reaction in each source database:
- BiGG FAOXC161_7Em (Beta oxidation fatty acid): Acetyl-CoA + Flavin adenine dinucleotide reduced + H+ + Nicotinamide adenine dinucleotide - reduced + C14:1 fatty acyl-coa, derived from C18:1 = Coenzyme A + Flavin adenine dinucleotide oxidized + H2O H2O + Nicotinamide adenine dinucleotide + C16:1 fatty acyl-coa, derived from C18:1
- BiGG FAOXC161_7Zm (Beta oxidation fatty acid): Acetyl-CoA + Flavin adenine dinucleotide reduced + H+ + Nicotinamide adenine dinucleotide - reduced + C14:1 fatty acyl-coa, derived from C18:1 = Coenzyme A + Flavin adenine dinucleotide oxidized + H2O H2O + Nicotinamide adenine dinucleotide + C16:1 fatty acyl-coa, derived from C18:1
- BiGG FAOXC161_9Em (Beta oxidation fatty acid): Acetyl-CoA + Flavin adenine dinucleotide reduced + H+ + Nicotinamide adenine dinucleotide - reduced + C14:1 fatty acyl-coa, derived from C18:1 = Coenzyme A + Flavin adenine dinucleotide oxidized + H2O H2O + Nicotinamide adenine dinucleotide + C16:1 fatty acyl-coa, derived from C18:1
